One subsystem of Bordbar2011_TissueSpecific-Myocyte_MetablicNetwork (BioModels MODEL1111070002), a genome-scale metabolic model of Homo sapiens: 9 reactions and 8 genes.

- 2 Acetyl-CoA <-> Acetoacetyl-CoA + CoA in the cytoplasm. acetyl-CoA C-acetyltransferase (EC 2.3.1.9), encoded by NM_005891.1.
- O2 + L-Tryptophan -> L-Formylkynurenine in the cytoplasm. L-Tryptophan:oxygen 2,3-oxidoreductase (decyclizing) (EC 1.13.11.11, 1.13.11.52), encoded by NM_005651.1.
- L-Formylkynurenine + H2O -> Formate + H+ + L-Kynurenine in the cytoplasm. N-Formyl-L-kynurenine amidohydrolase (EC 3.5.1.9), encoded by NM_001010982.1.
- H+ + L-Kynurenine + NADPH + O2 <-> H2O + 3-Hydroxy-L-kynurenine + NADP+ in the cytoplasm. kynurenine 3-monooxygenase, encoded by NM_003679.2.
- H2O + 3-Hydroxy-L-kynurenine -> 3-Hydroxyanthranilate + L-Alanine + H+ in the cytoplasm. kynureninase, encoded by NM_001032998.1 or NM_003937.2.
- 3-Hydroxyanthranilate + O2 <-> 2-Amino-3-carboxymuconate semialdehyde in the cytoplasm. 3-hydroxyanthranilate 3,4-dioxygenase, encoded by NM_012205.1.
- 2-Amino-3-carboxymuconate semialdehyde + H+ -> 2-Aminomuconate semialdehyde + CO2 in the cytoplasm. aminocarboxymuconate-semialdehyde decarboxylase, encoded by NM_138326.1.
- 2-Aminomuconate semialdehyde + H2O + NAD+ -> 2-Aminomuconate + 2 H+ + NADH in the cytoplasm. aminomuconate-semialdehyde dehydrogenase, no gene assigned.
- 2-Aminomuconate + H+ + H2O + NADPH -> 2-Oxoadipate + NADP+ + Ammonium in the cytoplasm. 2-aminomuconate reductase (EC 1.5.1.-), no gene assigned.

Subsystem: Tryptophan metabolism